AURKA: innate immunity interactions
Curated in InnateDB. Organism: Homo sapiens.

APP interacts with AURKA (physical association). protein array, PMID 21832049
CTNNB1 interacts with AURKA (physical association). chromatin immunoprecipitation assays, epithelial cell, breast adenocarcinoma cell line, PMID 19652203
Phosphorylation of ZNF239 by AURKA (phosphorylation reaction; AURKA as enzyme, ZNF239 as enzyme target). in-gel kinase assay, PMID 19490114
Phosphorylation of AURKA by SRPK1 (phosphorylation reaction; SRPK1 as enzyme, AURKA as enzyme target). protein kinase assay, PMID 23602568